MNXR161054: Phospholipid: diacylglycerol acyltransferase (22:6(4Z,7Z,10Z,13Z,16Z,19Z)/20:5(5Z,8Z,11Z,14Z,17Z)/20:4(5Z,8Z,11Z,14Z))

Reaction: 1,2-Diacyl-sn-glycerol(22:6(4Z,7Z,10Z,13Z,16Z,19Z)/20:5(5Z,8Z,11Z,14Z,17Z)) (MNXM1091585) + Phosphatidylcholine(16:1(9Z)/20:4(5Z,8Z,11Z,14Z)) (MNXM1093743) = 1-16:1(9Z)-2-lysophosphatidylcholine (MNXM1091650) + Triacylglycerol (22:6(4Z,7Z,10Z,13Z,16Z,19Z)/20:5(5Z,8Z,11Z,14Z,17Z)/20:4(5Z,8Z,11Z,14Z)) (MNXM1094235)
Not balanced or not checked.
Compounds:
- 1,2-Diacyl-sn-glycerol(22:6(4Z,7Z,10Z,13Z,16Z,19Z)/20:5(5Z,8Z,11Z,14Z,17Z)) (MNXM1091585; biggM:12dgr226n3205n3)
- Phosphatidylcholine(16:1(9Z)/20:4(5Z,8Z,11Z,14Z)) (MNXM1093743; biggM:pc1619Z204n6)
- 1-16:1(9Z)-2-lysophosphatidylcholine (MNXM1091650; biggM:1agpc161)
- Triacylglycerol (22:6(4Z,7Z,10Z,13Z,16Z,19Z)/20:5(5Z,8Z,11Z,14Z,17Z)/20:4(5Z,8Z,11Z,14Z)) (MNXM1094235; biggM:tag226n3205n3204n6)

The same reaction in each source database:
- BiGG PLDAGAT_DHA_EPA_ARA_PC_3_c (Phospholipid: diacylglycerol acyltransferase (22:6(4Z,7Z,10Z,13Z,16Z,19Z)/20:5(5Z,8Z,11Z,14Z,17Z)/20:4(5Z,8Z,11Z,14Z))): 1-16:1(9Z)-2-lysophosphatidylcholine + Triacylglycerol (22:6(4Z,7Z,10Z,13Z,16Z,19Z)/20:5(5Z,8Z,11Z,14Z,17Z)/20:4(5Z,8Z,11Z,14Z)) = 1,2-Diacyl-sn-glycerol(22:6(4Z,7Z,10Z,13Z,16Z,19Z)/20:5(5Z,8Z,11Z,14Z,17Z)) + Phosphatidylcholine(16:1(9Z)/20:4(5Z,8Z,11Z,14Z))
